# TGF-beta signaling pathway; MAPK signaling pathway
Organism: Homo sapiens
Source: CPAD, pathway category

Members (2):
HOXA10, TNFSF13